RRP46 (SGD:S000003327)
Organism: Saccharomyces cerevisiae S288C
Type: Gene Ontology causal activity model

Annotated activities:
- RRP46 acts in nuclear polyadenylation-dependent mRNA catabolic process [PMID 19369424]
- RRP46 acts in TRAMP-dependent tRNA surveillance pathway [PMID 17643380]
- RRP46 acts in exonucleolytic trimming to generate mature 3'-end of 5.8S rRNA from tricistronic rRNA transcript (SSU-rRNA, 5.8S rRNA, LSU-rRNA) [PMID 10465791]
- RRP46 acts in nuclear polyadenylation-dependent rRNA catabolic process [PMID 10465791]
- RRP46 has no recorded molecular function [GO_REF:0000015]
Other statements:
- RRP46 (part of cytoplasmic exosome (RNase complex)) [PMID 10465791]
- RRP46 (part of nuclear exosome (RNase complex)) [PMID 19046973]
- cytoplasmic exosome (RNase complex)
- exonucleolytic trimming to generate mature 3'-end of 5.8S rRNA from tricistronic rRNA transcript (SSU-rRNA, 5.8S rRNA, LSU-rRNA)
- nuclear exosome (RNase complex)